Mitochondrial fission and fusion
Parkinson's Disease Map. Organism: Homo sapiens.

Interactions:
- DNM1L {phosphorylated at S637} [neuron] => DNM1L [neuron] (catalysed by Calcineurin (Catalytic subunit (PPP3CB:PPP3CA:PPP3CC):Regulatory subunit (PPP3R1:PPP3R2)) [neuron], PGAM5 (S) [neuron]; PMID 18838687, 22265414, 21403911)
- DNM1L [neuron] => DNM1L [mitochondrion] (transport; requires MIEF1 [mitochondrion], MIEF2 [mitochondrion], MFF [mitochondrion]; inhibited by DNM1L {SUMO} [neuron]; PMID 23093069)
- DNM1L [neuron] => DNM1L [mitochondrion] (transport; catalysed by BCAP31 [ER]; PMID 23093069)
- DNM1L [neuron] + LRRK2 {mutated G2019S} [neuron] => DNML1:LRRK2 (DNM1L:LRRK2 {mutated G2019S}) [neuron]
- DNM1L [neuron] activates mitochondrial fragmentation [mitochondrion] (PMID 23813973, 22639965)
- DNM1L [neuron] => DNM1L {SUMO} [neuron] (catalysed by MUL1 [neuron]; PMID 19407830)
- DNM1L [neuron] => DNM1L {phosphorylated at S637} [neuron] (catalysed by cAMP/cGMP protein kinase [neuron], PINK1 [neuron], PKA [neuron], CAMK1 [neuron], ROCK1 [neuron]; PMID 17553808, 20385539, 17721437, 21637291, 24634514, 21339790)
- DNM1L [neuron] activates positive regulation of autophagy [neuron] (PMID 23813973)
- DNM1L [mitochondrion] => oligomeric complex DNM1L (DNM1L:DNM1L) [mitochondrion] (transport; requires cardiolipin [mitochondrial matrix]; PMID 23093069)
- oligomeric complex DNM1L (DNM1L:DNM1L) [mitochondrion] activates mitochondrial fission [mitochondrion] (PMID 20103533, 23093069)
- mitochondrial fission [mitochondrion] inhibits mtDNA deletions [mitochondrion] (PMID 22936770)
- DNML1:LRRK2 (DNM1L:LRRK2 {mutated G2019S}) [neuron] => DNM1L [neuron] + LRRK2 {mutated G2019S} [neuron] (PMID 23813973, 22639965)
- LRRK2 {mutated G2019S} [neuron] inhibits mitochondrial membrane potential [mitochondrion] (PMID 22764206)
- LRRK2 {mutated G2019S} [neuron] activates mtDNA deletions [mitochondrion] (PMID 24148854)
- DNM1L [neuron] + LRRK2 [neuron] => DNML1:LRRK2 (DNM1L:LRRK2) [neuron] (association; catalysed by LRRK2 {mutated G2019S} [neuron], LRRK2 {mutated R1441C} [neuron]; PMID 24282027, 22228096, 25757399)
- DNML1:LRRK2 (DNM1L:LRRK2) [neuron] activates DNM1L [mitochondrion] (PMID 24282027, 22228096, 25757399)
- DNM1L {SUMO} [neuron] => DNM1L [neuron] (catalysed by SENP3 [neuron]; PMID 23093069)
- DNM1L {SUMO} [neuron] => DNM1L [mitochondrion] (catalysed by SENP5 [neuron], SENP2 [neuron]; inhibited by OXPHOS [mitochondrial matrix]; PMID 19411255, 25299344, 17341580, 24634514, 21339790)
- PKA [neuron] => PKA [neuron] (catalysed by cAMP/cGMP protein kinase [neuron], AKAP1 [neuron]; PMID 21637291, 24634514, 22099302)
- DNM1L {ubiquitinated at K48} [neuron] => (degraded) (requires UPS [neuron]; PMID 21292769)
- MFN1 {ubiquitinated} [neuron] => (degraded) (requires UPS [neuron]; PMID 20871098, 21615408, 21173115)
- ER [ER] activates fission constriction site [neuron] (PMID 23093069)
- DNM1L [neuron] => DNM1L {ubiquitinated at K48} [neuron] (catalysed by PRKN [neuron]; PMID 21292769)
- DNM1L [neuron] => DNM1L {SUMO} [neuron] (catalysed by SUMO1 [neuron]; PMID 23093069)
- ACTG2 [actin cytoskeleton] activates fission constriction site [neuron] (PMID 23093069)
- LRRK2 {mutated R1441C} [neuron] may inhibit mitochondrial membrane potential [mitochondrion] (PMID 22764206)
- LRRK2 {mutated R1441C} [neuron] may activate mtDNA deletions [mitochondrion] (PMID 24148854)
- DNM2 [mitochondrion] activates mitochondrial fission [mitochondrion] (PMID 31228566)
- FIS1 [mitochondrion] => FIS1 {ubiquitinated} [mitochondrion] (catalysed by PRKN:PINK1 [mitochondrion]; PMID 21296869, 18614015, 23503661)
- FIS1 {ubiquitinated} [mitochondrion] => (degraded) (PMID 21296869)
- MFF [mitochondrion] => MFF [mitochondrion] (catalysed by PRKAA2 [neuron]; PMID 23093069)
- MFN1 [mitochondrion] => MFN1 {ubiquitinated} [neuron] (catalysed by MARCHF5 [neuron], MUL1 [mitochondrion]; PMID 20103533, 20871098, 24898855, 21615408, 23503661, 21173115)
- MARCHF5 [neuron] inhibits MFN1 [mitochondrion] (PMID 20103533)
- MARCHF5 [neuron] activates DNM1L [mitochondrion] (PMID 20103533)
- MFN1 [mitochondrion] activates mitochondrial fusion [mitochondrial matrix] (PMID 30842096)
- BAK1 [neuron] + MFN1 [mitochondrion] => MFN1:BAK1 [mitochondrion] (catalysed by apoptosis [neuron], MFN1 {phosphorylated} [mitochondrion]; PMID 17606912, 19168699, 25801171)
- MFN1 [mitochondrion] => MFN1 oligomer (MFN1) [mitochondrion] (inhibited by MFN1 {phosphorylated} [mitochondrion]; PMID 25801171)
- MFN1 [mitochondrion] => MFN1 {phosphorylated} [mitochondrion] (catalysed by ERK1 and ERK2 cascade [mitochondrion]; PMID 25801171)
- MFN1:BAK1 [mitochondrion] inhibits MFN1 oligomer (MFN1) [mitochondrion] (PMID 17606912, 19168699, 25801171)
- MFN1 oligomer (MFN1) [mitochondrion] activates mitochondrial fusion [mitochondrion] (PMID 16025099)
- inner membrane fusion [mitochondrial matrix] <=> inner membrane fusion [mitochondrial matrix] (catalysed by mitochondrial fusion [mitochondrion])
- mitochondrial fusion [mitochondrion] modulates mtDNA deletions [mitochondrial matrix] (PMID 22936770)
- mitochondrion [mitochondrion] activates fission constriction site [neuron] (PMID 23093069)
- protofibril (SNCA) [mitochondrion] activates mitochondrial fission [mitochondrion] (PMID 21489994)
- OMA1 {active} [mitochondrial matrix] => OMA1 {active} [mitochondrial matrix] (catalysed by mitochondrial depolarization [mitochondrial matrix]; inhibited by OXPHOS [mitochondrial matrix]; PMID 22915595, 21628427, 20038677, 24634514)
- OPA1 (L) [mitochondrial matrix] => OPA1 (S) [mitochondrial matrix] (catalysed by OMA1 {active} [mitochondrial matrix]; PMID 24616225, 21628427, 20038677, 20038678)
- OPA1 (S) [mitochondrial matrix] inhibits mitochondrial fusion [mitochondrion] (PMID 22915595)
- OPA1 (S) [mitochondrial matrix] activates intrinsic apoptosis [mitochondrial matrix] (PMID 16839884)
- OPA1 (L) [mitochondrial matrix] + OPA1 (S) [mitochondrial matrix] => cristae formation [mitochondrial matrix] (PMID 21628427, 22858546, 25531304, 24067127)
- OPA1 (S) [mitochondrial matrix] + OPA1 (L) [mitochondrial matrix] => mitochondrial fusion [mitochondrion] (PMID 24616225, 18200046, 21628427)
- BNIP3 [mitochondrial matrix] + OPA1 (S) [mitochondrial matrix] => BNIP3:S-OPA1 (BNIP3:OPA1 (S)) [mitochondrial matrix] (PMID 20436456, 24067127)
- OPA1 (S) [mitochondrial matrix] inhibits cristae formation [mitochondrial matrix] (PMID 24616225, 22858546)
- BNIP3:S-OPA1 (BNIP3:OPA1 (S)) [mitochondrial matrix] activates intrinsic apoptosis [mitochondrial matrix] (PMID 20436456)
- FIS1 [mitochondrion] inhibits MFN1 [mitochondrion] (PMID 30842096)
- FIS1 [mitochondrion] inhibits OPA1 [mitochondrial matrix] (PMID 30842096)
- FIS1 [mitochondrion] inhibits MFN2 [mitochondrion] (PMID 30842096)
- FIS1 [mitochondrion] may activate DNM1L [mitochondrion] (PMID 23093069)
- FIS1 [mitochondrion] activates mitochondrial fission [mitochondrion] (PMID 23093069, 16025099)
- OPA1 [mitochondrial matrix] => OPA1 (S) [mitochondrial matrix] (catalysed by PARL [mitochondrial matrix]; PMID 21628427, 22579715, 16839884, 16839872, 25531304)
- OPA1 [mitochondrial matrix] => OPA1 (L) [mitochondrial matrix] (catalysed by PMPCA [mitochondrial matrix]; PMID 24616225, 21628427)
- OPA1 [mitochondrial matrix] => OPA1 (S) [mitochondrial matrix] (catalysed by YME1L1 [mitochondrial matrix], PMPCA [mitochondrial matrix]; PMID 24616225, 21628427, 20038678)
- OPA1 [mitochondrial matrix] activates mitochondrial fusion [mitochondrial matrix] (PMID 30842096)
- BAK1 [neuron] + MFN2 [mitochondrion] => MNF2:BAK2 (MFN2:BAK1) [mitochondrion] (PMID 17606912, 19168699)
- MFN2 [mitochondrion] activates mitochondrial fusion [mitochondrial matrix] (PMID 30842096)
- MFN2 [mitochondrion] activates mitochondrial fusion [mitochondrion] (PMID 16025099)
- MNF2:BAK2 (MFN2:BAK1) [mitochondrion] activates mitochondrial fusion [mitochondrion] (PMID 17606912, 19168699)
- SNCA {mutated A53T} [mitochondrion] activates mitochondrial fission [mitochondrion] (PMID 21489994)
- SNCA {mutated E46K} [mitochondrion] activates mitochondrial fission [mitochondrion] (PMID 21489994)
- SNCA [mitochondrion] activates mitochondrial fission [mitochondrion] (PMID 21489994)
- Calpain-1 (CAPN1:CAPNS1) [mitochondrial matrix] inhibits OPA1 [mitochondrial matrix] (PMID 21041314)
- BNIP3 [mitochondrial matrix] activates autophagy [mitochondrion] (PMID 24067127)
- SIRT3 [mitochondrial matrix] activates OPA1 [mitochondrial matrix] (PMID 24344202)
- 3xHTRA2 {phosphorylated at S400, active} [mitochondrion] activates OPA1 (L) [mitochondrial matrix] (PMID 20064504, 25531304)
- MUL1 [mitochondrion] => (degraded) (catalysed by 3xHTRA2 {phosphorylated at S400, active} [mitochondrion]; PMID 24709290)
- MSTO1 [mitochondrion] activates mitochondrial fusion [mitochondrion] (PMID 31228566)
- MUL1 [mitochondrion] activates mitochondrial fragmentation [mitochondrion] (PMID 19407830)
- MAPK9 {phosphorylated, active} [neuron] inhibits MFN2 [mitochondrion] (PMID 22748923)
- FBXL4 [mitochondrion] may activate mitochondrial fusion [mitochondrion] (PMID 30361041)
- mitochondrial depolarization [mitochondrial matrix] may activate PARL [mitochondrial matrix] (PMID 22915595)
- outer membrane fusion [mitochondrion] <=> outer membrane fusion [mitochondrion]

Genes: BNIP3, OPA1, PRKN, PINK1, DNM1L, LRRK2, SNCA, MFN1, BAK1, MFN2, CAPN1, CAPNS1, PPP3CB, PPP3CA, PPP3CC, PPP3R1, PPP3R2, FIS1, MFF, PMPCA, YME1L1, HTRA2, SENP5, DNM2, MARCHF5, MSTO1, MIEF1, ACTG2, SENP3, PARL, MIEF2, MAPK9, OMA1, MUL1, CAMK1, PGAM5, ROCK1, FBXL4, SUMO1, AKAP1, SENP2, BCAP31, PRKAA2, SIRT3

Small molecules and drugs: cardiolipin

Outcomes and processes: mitochondrial fission, mtDNA deletions, cristae formation, positive regulation of autophagy, UPS, autophagy, intrinsic apoptosis, apoptosis, mitochondrial fragmentation, mitochondrial fusion, OXPHOS, mitochondrial depolarization, ERK1 and ERK2 cascade, mitochondrial membrane potential